Curated chemical-gene interactions, Comparative Toxicogenomics Database
Organism: Mus musculus

The compound results in increased expression of protein:
- Nfkbia (PMID 18666753)

Interactions in context:
- the compound inhibits the reaction [Lipopolysaccharides results in increased expression of IL1B mRNA] (PMID 18666753)
- the compound inhibits the reaction [Lipopolysaccharides results in increased expression of IL6 mRNA] (PMID 18666753)
- the compound inhibits the reaction [Lipopolysaccharides results in increased phosphorylation of and results in increased degradation of NFKBIA protein] (PMID 18666753)
- the compound inhibits the reaction [Lipopolysaccharides results in increased expression of NOS2 mRNA] (PMID 18666753)
- the compound inhibits the reaction [Lipopolysaccharides results in increased expression of PTGS2 mRNA] (PMID 18666753)

Compound: glycyrol (MeSH C531349)
